Curated chemical-gene interactions, Comparative Toxicogenomics Database
Organism: Homo sapiens

Interactions in context:
- the compound inhibits the reaction [SLC6A2 protein results in increased import of Biogenic Monoamines analog] (PMID 28506818)
- the compound inhibits the reaction [SLC6A2 protein results in increased import of Fluorescent Dyes] (PMID 28506818)
- the compound inhibits the reaction [SLC6A3 protein results in increased import of Biogenic Monoamines analog] (PMID 28506818)
- the compound inhibits the reaction [SLC6A3 protein results in increased import of Fluorescent Dyes] (PMID 28506818)
- the compound inhibits the reaction [SLC6A4 protein results in increased import of Biogenic Monoamines analog] (PMID 28506818)
- the compound inhibits the reaction [SLC6A4 protein results in increased import of Fluorescent Dyes] (PMID 28506818)

Compound: 4-methoxymethamphetamine (MeSH C060169)
